# C1y-C2x:C1b-*:C1x+N1x-C1x+N2x; N1x-N2x:*-*:C1x+C1y-C1x+C2x
KEGG reaction class RC01274 (atom-type changes at the reaction centre, the different atoms and the matched atoms)

Substrate-product pairs
* Piperideine / L-(+)-Anaferine
* Piperideine / Pelletierine

Reactions
* Piperideine + Pelletierine <=> L-(+)-Anaferine (R05130)
* Piperideine + Acetoacetyl-CoA + H2O <=> Pelletierine + CoA + CO2 (R05129)
